Pathway: glycolysis
Organism: Prochlorococcus marinus (strain AS9601)

Class: Carbohydrate degradation

Sub-pathway: D-glyceraldehyde 3-phosphate and glycerone phosphate from D-glucose
Step 2 of 4: Glucose-6-phosphate isomerase, gene pgi (A9601_09711), UniProt A2BR44, EC 5.3.1.9
  alpha-D-glucose 6-phosphate = beta-D-fructose 6-phosphate [RHEA:11816]
  Location: Cytoplasm
  Evidence for the pathway: by sequence model

Sub-pathway: D-glyceraldehyde 3-phosphate from glycerone phosphate
Step 1 of 1: Triosephosphate isomerase, gene tpiA (A9601_10411), UniProt A2BRB4, EC 5.3.1.1
  D-glyceraldehyde 3-phosphate = dihydroxyacetone phosphate [RHEA:18585]
  Location: Cytoplasm
  Function: Involved in the gluconeogenesis. Catalyzes stereospecifically the conversion of dihydroxyacetone phosphate (DHAP) to D-glyceraldehyde-3-phosphate (G3P).
  Evidence for the pathway: by sequence model

Sub-pathway: pyruvate from D-glyceraldehyde 3-phosphate
Step 2 of 5: Phosphoglycerate kinase, gene pgk (A9601_02131), UniProt A2BNZ0, EC 2.7.2.3
  (2R)-3-phosphoglycerate + ATP = (2R)-3-phospho-glyceroyl phosphate + ADP [RHEA:14801]
  Location: Cytoplasm
  Evidence for the pathway: by sequence model
Step 4 of 5: Enolase, gene eno (A9601_02261), UniProt A2BP03, EC 4.2.1.11
  (2R)-2-phosphoglycerate = phosphoenolpyruvate + H2O [RHEA:10164]
  Cofactors: Mg(2+)
  Location: Cytoplasm. Secreted. Cell surface
  Evidence for the pathway: by sequence model
